Reaction: 2 Fe(II)-[cytochrome b5] (MNXM1090125) + (9Z,12Z,15Z)-octadecatrienoyl-containing glycerolipid (MNXM15936) + O2 (MNXM735438) = 2 Fe(III)-[cytochrome b5] (MNXM1090126) + (6Z,9Z,12Z,15Z)-octadecatetraenoyl-containing glycerolipid (MNXM146019) + 2 H2O (WATER)
Not balanced or not checked.
Compounds:
- Fe(II)-[cytochrome b5] (MNXM1090125; rheaG:10438)
- (9Z,12Z,15Z)-octadecatrienoyl-containing glycerolipid (MNXM15936; chebi:90078), C18H29O*, charge 0, SMILES [*]C(=O)CCCCCCC/C=C\C/C=C\C/C=C\CC
- O2 (MNXM735438; chebi:15379), O2, charge 0, SMILES O=O
- Fe(III)-[cytochrome b5] (MNXM1090126; rheaG:10439)
- (6Z,9Z,12Z,15Z)-octadecatetraenoyl-containing glycerolipid (MNXM146019; chebi:90079), C18H27O*, charge 0, SMILES [*]C(=O)CCCC/C=C\C/C=C\C/C=C\C/C=C\CC
- H2O (WATER; mnx:WATER), H2O, charge 0, SMILES [H]O[H]

The same reaction in each source database:
- Rhea: (9Z,12Z,15Z)-octadecatrienoyl-containing glycerolipid + 2 Fe(II)-[cytochrome b5] + O2 + 2 H(+) = (6Z,9Z,12Z,15Z)-octadecatetraenoyl-containing glycerolipid + 2 Fe(III)-[cytochrome b5] + 2 H2O

Names: acyl-lipid (9-3)-desaturase
EC numbers: 1.14.19.47 (acyl-lipid (9-3)-desaturase)
Source identifiers: Rhea 46288
MetaNetX MNXR168842
